Target: Plasmodium falciparum GPI-anchored wall transfer protein 1
Class: protein
Family: Other antimalarial targets

Ligands:
- compound VII [WO2021149692A1] (pIC50 7.5; plasmodium falciparum 3d7; Parasite lactate dehydrogenase (pLDH ) assay following 72 hours in culture)
- compound VII [WO2021149692A1] (pIC50 7.4; plasmodium falciparum k1; Parasite lactate dehydrogenase (pLDH ) assay following 72 hours in culture)